CRB1-MPP5-INADL complex

Organism: Homo sapiens

Subunits:
Protein crumbs homolog 1 (CRB1, UniProt P82279). Plays a role in photoreceptor morphogenesis in the retina. May maintain cell polarization and adhesion.
InaD-like protein (INADL, UniProt Q8NI35). Scaffolding protein that may bring different proteins into adjacent positions at the cell membrane. May regulate protein targeting, cell polarity and integrity of tight junctions. May regulate the surface expression and/or function of ASIC3 in sensory neurons.
MAGUK p55 subfamily member 5 (MPP5, UniProt Q8N3R9). May play a role in tight junctions biogenesis and in the establishment of cell polarity in epithelial cells. May modulate SC6A1/GAT1-mediated GABA uptake by stabilizing the transporter. Required for localization of EZR to the apical membrane of parietal cells and may play a role in the dynamic remodeling of the apical cytoskeleton (By similarity).